Relations of Homo sapiens TCEA1P2 in Comparative Toxicogenomics Database, through Pathway Commons

TCEA1P2 is affected by benzo[a]pyrene [PMID 32234424]; sodium arsenite [PMID 34032870].